F2: pathway-derived functional interactions
Reactome functional interaction network. Organism: Homo sapiens.

F2 acts on [activation, catalysis, same complex, shared input] F2R, F2RL2, F2RL3.
F2 acts on [activation, same complex, shared input] GNGT1.
F2 acts on [activation] CPB2, GNAI1, HRAS, PLAT, SDC4, YBX1, ZYX.
F2 acts on [catalysis, same reaction] PROC.
F2 acts on [catalysis] C5, F12, IGF1, IGF2, IGFALS, IGFBP3, PROCR.
F2 acts on and is inhibited (-) by [activation, inhibition] PROS1.
F2 inhibits (-) and is acted on by [activation, inhibition] AGTR1, ETS1, FGF2, FOXO1, TNF.
F2 is acted on by [activation, catalysis, inhibition, shared input] FGA, FGB.
F2 is acted on by [activation, catalysis, inhibition] FGG.
F2 is acted on by [activation] GRK2, PF4, PF4V1, PPARA.
F2 is acted on by [catalysis, shared input] CYSLTR1, CYSLTR2.
F2 is acted on by [catalysis] FURIN, GGCX.
F2 is acted on by [expression control] EP300, FOXA2, SP3.
F2 is functionally linked, without direction, to [activation, catalysis, inhibition] F5.
F2 is functionally linked, without direction, to [catalysis, inhibition, same complex, shared input] GP1BA, GP1BB, GP5, GP9, VWF.
F2 is functionally linked, without direction, to [catalysis, inhibition] F10, F11, F13A1, F13B, F8.
F2 is functionally linked, without direction, to [same complex, same reaction, shared input] SERPINC1, SERPIND1, SERPINE2.
F2 is functionally linked, without direction, to [same complex, same reaction] ADRB2, CHRM1, MAP2K1.
F2 is functionally linked, without direction, to [same complex, shared input] ADRA1B, AGTR2, AP2M1, CCR3, CCR5, CDK4, CXCR4, F2RL1, GNA11, GNA14, GNA15, GNAQ, GNAS, GNB1, GNG2, HCK, HEL-S-105, HTR2C, MAP2K2, NHERF1, P2RY2, PRKAR1A, PRKAR2A, PRKAR2B, PTGER1, RAF1, THBD.
F2 is functionally linked, without direction, to [same complex] MAPK3.
F2 is functionally linked, without direction, to [same reaction] ANGPT1, ANGPT4, SERPINA5.
F2 is functionally linked, without direction, to [shared input] CF, TUB.